Pathway: dUMP biosynthesis
Organism: Anaplasma marginale (strain St. Maries)

Class: Pyrimidine metabolism

Sub-pathway: dUMP from dCTP (dUTP route)
Step 1 of 2: dCTP deaminase, gene dcd (AM147), UniProt Q5PBP3, EC 3.5.4.13
  dCTP + H2O + H(+) = dUTP + NH4(+) [RHEA:22680]
  Function: Catalyzes the deamination of dCTP to dUTP.
  Evidence for the pathway: by sequence model
Step 2 of 2: Deoxyuridine 5'-triphosphate nucleotidohydrolase, gene dut (AM805), UniProt Q5PAE6, EC 3.6.1.23
  dUTP + H2O = dUMP + diphosphate + H(+) [RHEA:10248]
  Cofactors: Mg(2+)
  Evidence for the pathway: by sequence model
